R'C(R)S-S(R)CR' (Homo sapiens): relations recorded in HumanCyc
The pairs below are inferred automatically from reactions and complexes. Any citations are for those, not for the pair itself.

R'C(R)S-S(R)CR' is produced from R'C(R)SH.